Arginine and proline metabolism in Clostridioides difficile 630
Subsystem of iCN900, a genome-scale metabolic model of Clostridioides difficile 630. It holds 19 reactions and 17 genes.

- L-Arginine + H+ → Agmatine + CO2 in the cytosol. Arginine decarboxylase (EC 4.1.1.19), encoded by speA or CD630_35510. Rhea 17641, 17642; KEGG R00566; MetaNetX MNXR95940.
- Agmatine + H2O → Putrescine + Urea in the cytosol. Agmatinase (EC 3.5.3.11), encoded by speB. Rhea 13929, 13931; KEGG R01157; MetaNetX MNXR95554.
- Acetyl-CoA + Putrescine ⇌ N Acetylputrescine + CoA + H+ in the cytosol. Putrescine acetyltransferase (EC 2.3.1.57), encoded by bltD. Rhea 25181, 25183; KEGG R01154; MetaNetX MNXR103335.
- 2-Oxoglutarate + Putrescine → 4-Aminobutanal + L-Glutamate in the cytosol. Putrescine Transaminase (EC 2.6.1.29, 2.6.1.82), no gene assigned. Rhea 23817, 23819; KEGG R01155; MetaNetX MNXR103337.
- 4-Aminobutanal + H2O + NAD+ ⇌ 4-Aminobutanoate + 2 H+ + NADH in the cytosol. Aminobutyraldehyde dehydrogenase (EC 1.2.1.19, 1.2.1.3, 1.2.1.-), encoded by aldH. Rhea 19108, 19105; KEGG R02549; MetaNetX MNXR95191.
- N2-Acetyl-L-ornithine + L-Glutamate → N-Acetyl-L-glutamate + Ornithine in the cytosol. Ornithine transacetylase (EC 2.3.1.35), encoded by argJ. Rhea 15349, 15350; KEGG R02282; MetaNetX MNXR102221.
- N-Acetyl-L-glutamate + ATP → N-Acetyl-L-glutamyl 5-phosphate + ADP in the cytosol. Acetylglutamate kinase (EC 2.7.2.8), encoded by argB. Rhea 14632, 14631; KEGG R02649; MetaNetX MNXR95256.
- N-Acetyl-L-glutamyl 5-phosphate + H+ + NADPH → N-Acetyl-L-glutamate 5-semialdehyde + NADP+ + Phosphate in the cytosol. N-acetyl-g-glutamyl-phosphate reductase (EC 1.2.1.38), encoded by argC. Rhea 21590, 21591; KEGG R03443; MetaNetX MNXR95530.
- N-Acetyl-L-glutamate 5-semialdehyde + L-Glutamate → N2-Acetyl-L-ornithine + 2-Oxoglutarate in the cytosol. Acetylornithine transaminase (EC 2.6.1.11), encoded by argM. Rhea 18051, 18050; KEGG R02283; MetaNetX MNXR95388.
- N2-Acetyl-L-ornithine + H2O → Acetate + Ornithine in the cytosol. Acetylornithine deacetylase (EC 3.5.1.16, 3.5.1.14), encoded by argE. Rhea 15941, 15942; KEGG R00669; MetaNetX MNXR95377.
- Carbamoyl phosphate + Ornithine ⇌ L-Citrulline + H+ + Phosphate in the cytosol. Ornithine carbamoyltransferase (EC 2.1.3.3), encoded by argF. Rhea 19514, 19516; KEGG R01398; MetaNetX MNXR102137.
- L-Arginine + H2O ⇌ L-Citrulline + Ammonium in the cytosol. Arginine deiminase (EC 3.5.3.6), no gene assigned. Rhea 19597, 19598; KEGG R00552; MetaNetX MNXR95941.
- 2-Oxoglutarate + Ornithine → L-Glutamate + L-Glutamate 5-semialdehyde in the cytosol. GLP5H, encoded by argM.
- Acetyl-CoA + L-Glutamate → N-Acetyl-L-glutamate + CoA + H+ in the cytosol. N-acetylglutamate synthase (EC 2.3.1.1), encoded by argJ. Rhea 24295, 24292; KEGG R00259; MetaNetX MNXR95259.
- L-Glutamate 5-semialdehyde ⇌ H2O + Pyrroline-5-carboxylate in the cytosol. P5CN, no gene assigned.
- H+ + NADPH + Pyrroline-5-carboxylate ⇌ NADP+ + L-Proline in the cytosol. ICN, no gene assigned.
- L-Proline → D-Proline in the cytosol. PROR, encoded by prdF or racX or CD630_28190 or orr.
- ATP + Bicarbonate + Urea → ADP + Allophanate + H+ + Phosphate in the cytosol. Urea carboxylase (EC 6.3.4.6), encoded by CD630_13870. Rhea 20898, 20899; KEGG R00774; MetaNetX MNXR105149.
- Allophanate + H2O + 3 H+ → 2 CO2 + 2 Ammonium in the cytosol. Allophanate hydrolase (EC 3.5.1.54), encoded by CD630_13860 and CD630_13870. Rhea 19032, 19030; KEGG R00005; MetaNetX MNXR95786.